INSIG2, insulin induced gene 2 (Macaca mulatta)

Lipid-related gene in the LIPID MAPS Proteome Database (LMP014267). Gene ID 693654. UniProt F7HBW1.

Alternate names: insulin-induced gene 2 protein;
Map Location: chromosome:13
Function: Mediates feedback control of cholesterol synthesis.
Similarity: Belongs to the INSIG family.
GO process: cholesterol metabolic process (IEA)
GO component: integral component of membrane (IEA)
Domains: Insulin-induced protein family